Heme O biosynthesis in Leptospira interrogans serogroup Icterohaemorrhagiae serovar copenhageni (strain Fiocruz L1-130)

Class: Porphyrin-containing compound metabolism

Sub-pathway: heme O from protoheme
Step 1 of 1: Protoheme IX farnesyltransferase, gene ctaB (LIC_10204), UniProt Q72VU2, EC 2.5.1.141
  heme b + (2E,6E)-farnesyl diphosphate + H2O = Fe(II)-heme o + diphosphate [RHEA:28070]
  Location: Cell inner membrane; Multi-pass membrane protein
  Evidence for the pathway: by sequence model
